MNXR162836: Triacylglycerol acylhydrolase (16:1(9Z)/16:1(9Z)/16:1(9Z))

Reaction: Triacylglycerol (16:1(9Z)/16:1(9Z)/16:1(9Z)) (MNXM1094195) + H2O (WATER) = (9Z)-hexadecenoate (MNXM1107900) + 1,2-Diacyl-sn-glycerol (dihexadec-9-enoyl, n-C16:1) (MNXM3774)
Not balanced or not checked.
Compounds:
- Triacylglycerol (16:1(9Z)/16:1(9Z)/16:1(9Z)) (MNXM1094195; biggM:tag1619Z1619Z1619Z)
- H2O (WATER; mnx:WATER), H2O, charge 0, SMILES [H]O[H]
- (9Z)-hexadecenoate (MNXM1107900; chebi:32372), C16H29O2, charge -1, SMILES CCCCCC/C=C\CCCCCCCC(=O)[O-]
- 1,2-Diacyl-sn-glycerol (dihexadec-9-enoyl, n-C16:1) (MNXM3774; biggM:12dgr161), C35H64O5, charge 0, SMILES CCCCCCC=CCCCCCCCC(=O)OCC(CO)OC(=O)CCCCCCCC=CCCCCCC

The same reaction in each source database:
- BiGG TAGAH_HDE_HDE_HDE_c (Triacylglycerol acylhydrolase (16:1(9Z)/16:1(9Z)/16:1(9Z))): 1,2-Diacyl-sn-glycerol (dihexadec-9-enoyl, n-C16:1) + H+ + Hexadecenoate (n-C16:1) = H2O H2O + Triacylglycerol (16:1(9Z)/16:1(9Z)/16:1(9Z))
